fatty-acid peroxygenase
Rhea reaction RHEA:46024

Enzyme classification: EC 1.11.2.4, fatty-acid peroxygenase
Equation: tetradecanoate + H2O2 = (3R)-hydroxytetradecanoate + H2O
Participants:
- tetradecanoate: CHEBI:30807; formula C14H27O2, charge -1; SMILES CCCCCCCCCCCCCC(=O)[O-]
- H2O2 [hydrogen peroxide]: CHEBI:16240; formula H2O2, charge 0; SMILES OO
- (3R)-hydroxytetradecanoate [(R)-3-hydroxytetradecanoate]: CHEBI:85635; formula C14H27O3, charge -1; SMILES CCCCCCCCCCC[C@@H](O)CC(=O)[O-]
- H2O [water]: CHEBI:15377; formula H2O, charge 0; SMILES O
Reaction SMILES (left to right): CCCCCCCCCCCCCC(=O)[O-].[H]OO[H]>>CCCCCCCCCCC[C@@H](O)CC(=O)[O-].[H]O[H]
Status: approved, chemically balanced.
Specific form of: a 2,3-saturated fatty acid + H2O2 = a 3-hydroxy fatty acid + H2O (RHEA:48384)

Enzymes curated in Swiss-Prot (1 proteins, 1 organisms):
- Bacillus subtilis (strain 168): cypC, Fatty-acid peroxygenase (O31440; physiological direction left-to-right; experimental; PMID:10529095)

Literature: PMID:10529095
